EC 2.7.1.164: O-phosphoseryl-tRNA(Sec) kinase

Reaction catalysed:
- L-seryl-tRNA(Sec) + ATP = O-phospho-L-seryl-tRNA(Sec) + ADP
Other names: L-seryl-tRNA(Sec) kinase; PSTK
Comments:
- In archaea and eukarya selenocysteine formation is achieved by a two-step process: O-phosphoseryl-tRNA(Sec) kinase (PSTK) phosphorylates the endogenous L-seryl-tRNA(Sec) to O-phospho-L-seryl-tRNA(Sec), and then this misacylated amino acid-tRNA species is converted to L-selenocysteinyl-tRNA(Sec) by EC 2.9.1.2.
- Formerly EC 2.7.1.n3.
Class: Transferases (EC 2.-.-.-) > Transferring phosphorus-containing groups (EC 2.7.-.-) > Phosphotransferases with an alcohol group as acceptor (EC 2.7.1.-)
Rhea reactions: L-seryl-tRNA(Sec) + ATP = O-phospho-L-seryl-tRNA(Sec) + ADP (RHEA:25037)
Cofactors recorded on its proteins: Mg(2+) (2)
Pathways recorded on its proteins:
- Aminoacyl-tRNA biosynthesis; selenocysteinyl-tRNA(Sec) biosynthesis; selenocysteinyl-tRNA(Sec) from L-seryl-tRNA(Sec) (archaeal/eukaryal route) (5)

Swiss-Prot proteins (5 in 5 organisms):
- Homo sapiens (Human): PSTK (Q8IV42)
- Methanocaldococcus jannaschii (strain ATCC 43067 / DSM 2661 / JAL-1 / JCM 10045 / NBRC 100440) (Methanococcus jannaschii): pstK (Q58933)
- Methanococcus maripaludis (strain DSM 14266 / JCM 13030 / NBRC 101832 / S2 / LL): pstK (Q6LX62)
- Methanopyrus kandleri (strain AV19 / DSM 6324 / JCM 9639 / NBRC 100938): pstK (Q8TUS5)
- Mus musculus (Mouse): Pstk (Q8BP74)
